A KEGG ortholog group

Functional classification:
KEGG Orthology (KO) > Brite Hierarchies > Protein families: signaling and cellular processes > Prokaryotic defense system
Prokaryotic defense system > Toxin-antitoxin system (TA system) > Type II TA system > Type II TA system related factors

This ortholog is biofilm regulator BssS.
KEGG ortholog K12148
Symbol: bssS

Genes in model organisms:
Escherichia coli K-12 MG1655: bssS

References:
Domka J et al. YliH (BssR) and YceP (BssS) regulate Escherichia coli K-12 biofilm formation by influencing cell signaling. Appl Environ Microbiol 72:2449-59 (2006) doi:10.1128/AEM.72.4.2449-2459.2006
